BCL2L14: innate immunity interactions
Curated in InnateDB. Organism: Homo sapiens.

- BCL2L14 interacts with EGR1 (physical association; BCL2L14 dna). chromatin immunoprecipitation assay, prostate cancer cell line, PMID 19032775